MNXR151593: Gamma-butyrobetainyl-CoA: carnitine CoA transferase

Reaction: (R)-carnitine (MNXM1105737) + 4-(trimethylamino)butanoyl-CoA (MNXM738399) = (R)-carnitinyl-CoA (MNXM728470) + Gamma-butyrobetaine (MNXM738926)
Not balanced or not checked.
Compounds:
- (R)-carnitine (MNXM1105737; chebi:16347), C7H15NO3, charge 0, SMILES C[N+](C)(C)C[C@H](O)CC(=O)[O-]
- 4-(trimethylamino)butanoyl-CoA (MNXM738399; chebi:61513), C28H46N8O17P3S, charge -3, SMILES CC(C)(COP(=O)([O-])OP(=O)([O-])OC[C@H]1O[C@@H](N2C=NC3=C2N=CN=C3N)[C@H](O)[C@@H]1OP(=O)([O-])[O-])[C@@H](O)C(=O)NCCC(=O)NCCSC(=O)CCC[N+](C)(C)C
- (R)-carnitinyl-CoA (MNXM728470; chebi:60932), C28H46N8O18P3S, charge -3, SMILES CC(C)(COP(=O)([O-])OP(=O)([O-])OC[C@H]1O[C@@H](N2C=NC3=C2N=CN=C3N)[C@H](O)[C@@H]1OP(=O)([O-])[O-])[C@@H](O)C(=O)NCCC(=O)NCCSC(=O)C[C@@H](O)C[N+](C)(C)C
- Gamma-butyrobetaine (MNXM738926; biggM:gbbtn)
EC numbers: 2.8.3.21 (L-carnitine CoA-transferase)

The same reaction in each source database:
- BiGG CRNBTCT (Gamma-butyrobetainyl-CoA: carnitine CoA transferase): L-Carnitinyl-CoA + Gamma-butyrobetaine = Gamma-butyrobetainyl-CoA + L-Carnitine
